Interrelations between profibrotic Smad2/3-dependent and anti-fibrotic Smad1/5/(8)9-dependent pathways in HBFs
Enhanced asthma-related fibroblast to myofibroblast transition is the result of profibrotic TGF-β/Smad2/3 pathway intensification and antifibrotic TGF-β/Smad1/5/(8)9 pathway impairment. Dawid Wnuk, et al. Sci Rep. 2020;10:16492. PMC7536388, Figure 7

Schematic representation of interrelations between profibrotic Smad2/3-dependent and anti-fibrotic Smad1/5/(8)9-dependent pathways in HBFs. TGF-β1-activated profibrotic Smad2/3 pathway is enhanced in HBFs derived from asthmatic patients (↑AS; red) than in its non-asthmatic (NA) counterparts (both at the level of phosphorylation of Smad2/3 proteins and their intranuclear translocation). However, in response to TGF-β1 exposition, HBFs NA shows the increased activation of anti-fibrotic Smad1/5/(8)9 pathway (↑NA; green) (both at the level of phosphorylation of Smad1/5/(8)9 proteins and their intranuclear translocation). Isoliquiritigenin (ISL), is able to increasing the activation of Smad1/5/(8)9-dependent pathway (↑AS; green) and concomitant attenuation of pro-fibrotic potential in HBFs AS. Dysregulation of balance between profibrotic Smad2/3 and anti-fibrotic Smad1/5/(8)9 pathway may leads to the enhanced fibrogenic potential of asthmatic HBFs (↑AS; red). ↑—activation of pro-fibrotic pathway (red); ↑—activation of anti-fibrotic pathway (green); Abbreviations: TGF-β1 transforming growth factor-β1; BMP7 bone morphogenic protein 7; ISL isoliquiritigenin; SBE Smad binding elements; HBFs human bronchial fibroblasts; AS asthmatic; NA non-asthmatic; P phosphorylation sites; ERK1/2 extracellular signal-related kinase 1/2.

Candidate Homo sapiens genes, from OCR of the figure and alias matching: BMP7, SMAD2, SMAD5, SMAD3, SMAD1, SMAD4, GC, AD8, ABCA7
